Galactose catabolic process via UDP-galactose (Mouse)
Organism: Mus musculus
Type: Gene Ontology causal activity model
Sourced from: gomodel:R-HSA-70370
Gene products: Gale, Galk1, Galm, Galt, Pgm1, Pgm2

Activities:
1. UDP-glucose 4-epimerase activity, enabled by Gale [mutant phenotype: PMID 28877911]
   UDP-alpha-D-galactose(2-) => UDP-alpha-D-glucose(2-) + alpha-D-glucose 1-phosphate(2-) [PMID 28877911]
   part of: beta-D-galactose catabolic process via UDP-galactose, Leloir pathway [PMID 28877911]
2. phosphoglucomutase activity, enabled by Pgm1 [direct assay, mutant phenotype: PMID 31077402, PMID 6457600]
   input: alpha-D-glucose 1-phosphate(2-)
   part of: beta-D-galactose catabolic process via UDP-galactose, Leloir pathway
3. phosphoglucomutase activity, enabled by Pgm2 [direct assay: PMID 6457600]
   input: alpha-D-glucose 1-phosphate(2-)
   part of: beta-D-galactose catabolic process via UDP-galactose, Leloir pathway
4. aldose 1-epimerase activity, enabled by Galm [sequence orthology: PMID 30451973]
   beta-D-galactose => alpha-D-galactose [PMID 30451973]
   part of: beta-D-galactose catabolic process via UDP-galactose, Leloir pathway [PMID 30451973]
5. galactokinase activity, enabled by Galk1 [direct assay: PMID 10915771]
   alpha-D-galactose => alpha-D-galactose 1-phosphate
   part of: beta-D-galactose catabolic process via UDP-galactose, Leloir pathway [PMID 10915771]
6. UDP-glucose:hexose-1-phosphate uridylyltransferase activity, enabled by Galt [mutant phenotype: PMID 8902187]
   UDP-alpha-D-glucose(2-) + alpha-D-galactose 1-phosphate => UDP-alpha-D-galactose(2-) [PMID 8902187]
   part of: beta-D-galactose catabolic process via UDP-galactose, Leloir pathway [PMID 8902187]